microRNA: hsa-miR-4672
Species: Homo sapiens
Database: miRTarBase
Content: experimentally tested microRNA to target interactions; genes are those of the organism named

Weak evidence from HITS-CLIP, PMID 19536157 (5):
ZNF532, PPP1CB, SYNRG, SORBS3, RBM41

Weak evidence from HITS-CLIP, PMID 23313552 (5):
ATP9A, F2RL1, KHDC4, RAB11FIP3, TXNRD1

Weak evidence from HITS-CLIP, PMID 23824327 (46):
GDNF, ZDHHC17, DCP2, PLEKHA2, LYRM7, GNAI1, SLC22A1, CBY3, FSIP2, GRIPAP1, ZNF415, USF3, DNTTIP2, TMEM51, NNT, CHEK1, CCDC174, POLQ, PKN2, LANCL3, TIMM8A, LMX1A, MOSMO, SPRY4, PRSS23,
SYT17, TFCP2, ZDHHC21, SP1, CACNG8, SPRING1, TMEM79, NEXMIF, GGA2, TWIST1, DUSP18, ASAP2, ARPC1B, SH3PXD2A, CHRFAM7A, NFATC2, CCDC149, STON2, AGAP1, ACOT2, RTF1

Weak evidence from HITS-CLIP, PMID 24906430 (6):
- ZBTB20 (zinc finger and BTB domain containing 20)
- KIF5C (kinesin family member 5C)
- BUB1 (BUB1 mitotic checkpoint serine/threonine kinase)
- FAM216B (family with sequence similarity 216 member B)
- MUC15 (mucin 15, cell surface associated)
- SMIM15 (small integral membrane protein 15)

Weak evidence from HITS-CLIP, PMID 27418678 (1):
- PAK6 (p21 (RAC1) activated kinase 6)

Weak evidence from HITS-CLIP, PMID 28735896 (1):
AKAP11

Weak evidence from PAR-CLIP, HITS-CLIP, PMID 21572407 (1):
- RBM23 (RNA binding motif protein 23)

Weak evidence from PAR-CLIP, PMID 20371350 (11):
NR3C1, CPSF6, C9orf78, HNRNPA0, ANKRD40, RAB1A, PTBP3, GRPEL2, SESN3, EIF1AX, ATP5MC3

Weak evidence from PAR-CLIP, PMID 21572407 (19):
ARF6, BAG4, BEND4, CD19, CNNM2, DIDO1, MESD, PCTP, PHF13, PPTC7, RRM2, SFXN5, SLC24A2, SPTLC2, UBTF, WDR26, YY1, ZIC5, ZNF678

Weak evidence from PAR-CLIP, PMID 22012620 (8):
ART4 ATXN1L BMP2K ESYT2 IFT54 TATDN2 TRPC5 ZBTB5

Weak evidence from PAR-CLIP, PMID 22100165 (1):
- ANTXR2 (ANTXR cell adhesion molecule 2)

Weak evidence from PAR-CLIP, PMID 22291592 (1):
- ID2 (inhibitor of DNA binding 2)

Weak evidence from PAR-CLIP, PMID 23446348 (7):
ASB6, BRIX1, NR2C2, PITPNC1, PPP1R14C, TESK2, ZNF703

Weak evidence from PAR-CLIP, PMID 23592263 (13):
CDKN1B, PIK3C2B, CD81, KIAA1191, SRSF1, WAC, PNRC1, PCBP1, PPP2R5E, NAP1L1, DHX33, TM9SF3, PTPRJ

Weak evidence from PAR-CLIP, PMID 24398324 (1):
- CCND1 (cyclin D1)

Weak evidence from PAR-CLIP, PMID 26701625 (4):
- CHERP (calcium homeostasis endoplasmic reticulum protein)
- DBNDD1 (dysbindin domain containing 1)
- KLHDC10 (kelch domain containing 10)
- LMNB2 (lamin B2)

Weak evidence from PAR-CLIP, PMID 27292025 (1):
CREB5
